IDP(3-) (Homo sapiens): relations recorded in Recon X
Pathway Commons derived these pairs by rule from the database's reactions. Any PMIDs belong to those reactions, and may not test the pair.

IDP(3-) is produced from D-fructose [PMID 7061426, 7150652, 8717435, 16906315]; D-glucopyranose [PMID 7061426, 7150652, 8717435, 16906315]; D-glucosamine [PMID 7061426, 7150652, 8717435, 16906315]; D-mannose [PMID 7061426, 7150652, 8717435, 16906315]; D-tagatofuranose 6-phosphate(2-) [PMID 131802, 1810251]; ITP(3-) [PMID 131802, 1810251, 7061426, 7150652, 8717435, 9099850 and 4 more]; N-acetyl-D-galactosamine.
IDP(3-) is used to produce D-tagatofuranose 6-phosphate(2-) [PMID 131802, 1810251]; IMP(2-) [PMID 10681547, 10948193, 11041856, 12234496, 12600208, 14529283 and 4 more]; ITP(3-) [PMID 131802, 1810251, 9099850, 15652174, 16752921, 17095758].
IDP(3-) reacts with D-tagatofuranose 1,6-bisphosphate(4-) [PMID 131802, 1810251]; hydrogenphosphate [PMID 15652174, 16752921, 17095758].